LY 341495
Mus musculus, Comparative Toxicogenomics Database, MeSH C114624

Effects on cell and tissue processes:
- LY 341495 inhibits the reaction [Acetylcysteine inhibits the reaction [Toluene results in decreased memory]] (PMID 29935984)
- LY 341495 inhibits the reaction [Acetylcysteine inhibits the reaction [Toluene results in decreased social behavior]] (PMID 29935984)
